Curated chemical-gene interactions, Comparative Toxicogenomics Database
Organism: Mus musculus

The compound results in increased activity of protein:
- Prkcb (PMID 1724372)

Interactions in context:
- the compound inhibits the reaction [Lipopolysaccharides results in increased expression of IFNB1 mRNA] (PMID 18177342)
- the compound inhibits the reaction [Lipopolysaccharides results in increased activity of NFKB1 protein] (PMID 17015962)
- the compound binds to and results in increased activity of NR1I2 protein (PMID 21115097)
- Calcium inhibits the reaction [the compound results in increased activity of PRKCB protein] (PMID 1724372)
- Phosphatidylserines promotes the reaction [the compound results in increased activity of PRKCB protein] (PMID 1724372)

Compound: Dicofol (MeSH D004010)
